Complex: WASH complex
Organism: Drosophila melanogaster
Complex Portal accession: CPX-2562
Also called: WASH-C complex

Acts as a nucleation-promoting factor to stimulate the Arp2/3 complex (CPX-2739) to mediate actin polymerisation and create patches of actin filaments on early endosomes that may be involved in the production and/or scission of endosomal tubules. The complex is required for the trafficking of specific proteins as actin filaments also mediate myosin-driven short-range movement of proteins within endosomal compartments.

Gene Ontology: WASH complex (GO:0071203); regulation of Arp2/3 complex-mediated actin nucleation (GO:0034315); endosomal transport (GO:0016197); early endosome membrane (GO:0031901)

Components:
FAM21 (WASH complex subunit 2, UniProt A1ZBW7)
wash (WASH complex subunit 1, UniProt Q7JW27)
CCDC53 (WASH complex subunit 3, UniProt Q9VLT8)
Strump (WASH complex subunit homolog 5, UniProt Q9VUY8)
SWIP (WASH complex subunit 4, UniProt Q9VXH9)

Evidence: biological system reconstruction evidence based on inference from background scientific knowledge used in manual assertion (ECO:0005547)
References: PMID 20498093, PMID 20714399